Type: protein
Organism: Homo sapiens

Curated causal relations that act on it:
- STUB1 (E3 ubiquitin-protein ligase CHIP) destabilizes [this protein] by polyubiquitination.
  Evidence (PMID 16275660; in vitro): CHIP e.g. was found to efficiently polyubiquitinate [this protein] in vitro, suggesting that it might influence [this protein] degradation in vivo.

Regulated entity: ATCAY
Identifier: Q86WG3
Protein name: Caytaxin